MNXR162820: Triacylglycerol acylhydrolase (20:5(5Z,8Z,11Z,14Z,17Z)/20:5(5Z,8Z,11Z,14Z,17Z)/16:0)

Reaction: hexadecanoate + 1,2-Diacyl-sn-glycerol(20:5(5Z,8Z,11Z,14Z,17Z)/20:5(5Z,8Z,11Z,14Z,17Z)) = Triacylglycerol (20:5(5Z,8Z,11Z,14Z,17Z)/20:5(5Z,8Z,11Z,14Z,17Z)/16:0) + H2O
Not balanced or not checked.
Compounds:
- hexadecanoate (MNXM108; chebi:7896), C16H31O2, charge -1, SMILES CCCCCCCCCCCCCCCC(=O)[O-]
- 1,2-Diacyl-sn-glycerol(20:5(5Z,8Z,11Z,14Z,17Z)/20:5(5Z,8Z,11Z,14Z,17Z)) (MNXM1091561; biggM:12dgr205n3)
- Triacylglycerol (20:5(5Z,8Z,11Z,14Z,17Z)/20:5(5Z,8Z,11Z,14Z,17Z)/16:0) (MNXM1094226; biggM:tag205n3205n3160)
- H2O (WATER; mnx:WATER), H2O, charge 0, SMILES [H]O[H]

The same reaction in each source database:
- BiGG TAGAH_EPA_EPA_PALM_c (Triacylglycerol acylhydrolase (20:5(5Z,8Z,11Z,14Z,17Z)/20:5(5Z,8Z,11Z,14Z,17Z)/16:0)): H+ + Hexadecanoate (n-C16:0) + 1,2-Diacyl-sn-glycerol(20:5(5Z,8Z,11Z,14Z,17Z)/20:5(5Z,8Z,11Z,14Z,17Z)) = H2O H2O + Triacylglycerol (20:5(5Z,8Z,11Z,14Z,17Z)/20:5(5Z,8Z,11Z,14Z,17Z)/16:0)
